Quinapril
Homo sapiens, Comparative Toxicogenomics Database, MeSH D000077583

Quinapril results in decreased activity of protein:
- F2, F5 (PMID 16907931)
- ACE (PMID 8227822)
- CYP2J2 (PMID 30965050)

Quinapril results in decreased expression of:
- EDN1 (PMID 12149661)

Quinapril results in decreased expression of protein:
- EDN1 (PMID 12425201)

Interactions in context:
- Quinapril inhibits the reaction [SLC15A1 protein results in increased uptake of glycylsarcosine] (PMID 18713951)
- Quinapril inhibits the reaction [SLC15A2 protein results in increased uptake of glycylsarcosine] (PMID 18713951)

Effects on cell and tissue processes:
- Quinapril results in decreased regulation of blood pressure, in Cardiovascular System (PMID 1691404, 1696671, 2166253)
- Quinapril affects regulation of heart rate, in Heart (PMID 15346847)
- Quinapril results in decreased response to oxidative stress, in Serum (PMID 15220251)
- Quinapril inhibits the reaction [Acetylcholine results in increased vasoconstriction], in Coronary Vessels (PMID 10439882)
- Quinapril inhibits the reaction [AGT protein results in increased vasoconstriction], in Forearm, Blood Vessels (PMID 9049577)
- Smoke promotes the reaction [Quinapril inhibits the reaction [Acetylcholine results in increased vasoconstriction]], in Coronary Vessels (PMID 10439882)
